Organism: Arabidopsis thaliana
Source: AraCyc PMN 17

Steps:
1. acibenzolar-S-methyl + H2O => acibenzolar + methanol (EC 3.1.1.1)
   no enzyme is linked to this step in the database
2. methylsalicylate + H2O => H+ + salicylate + methanol (EC 3.1.1.1)
   enzyme: methyl salicylate methylesterase, encoded by AT2G23580; inhibited by salicylate; evidence: PMID 18643994. Note: This enzyme has methylesterase activity against methyl salicylate (MeSA) in vitro but its biological activity in vivo has not been determined [PMID 18643994, 18467465]. It also has some activity against MeIAA in vitro, but only about 30% of the activity it shows against MeSA [PMID 18643994].
   enzyme: carboxylesterase, encoded by AT2G23550, AT2G23570, AT4G37140, AT2G23590
   enzyme: methyl salicylate methylesterase, encoded by ME8 (AT2G23600); inhibited by salicylate; evidence: PMID 18467465, 18643994. Note: This enzyme has methylesterase activity against methyl indole-3-acetate (MeIAA), methyl salicylate (MeSA), and methyl jasmonate (MeJA) in vitro but its biological activity in vivo has not been determined [PMID 18467465]. It has a much higher affinity for MeSA than for MeJA and MeIAA in vitro [PMID 18643994].
   enzyme: methyl salicylate methylesterase, encoded by AT4G37150; inhibited by salicylate; evidence: PMID 18467465, 18643994. Note: This enzyme has methylesterase activity against methyl indole-3-acetate (MeIAA), methyl salicylate (MeSA), and methyl jasmonate (MeJA) in vitro but its biological activity in vivo has not been conclusively determined [PMID 18467465]. MES9 has higher activity with MeSA than MeIAA or MeJA in vitro. In addition, it can complement the systemic acquired resistance (SAR)-deficient phenotype of tobacco plants with reduced SABP2 expression. And, its transcript levels are up-regulated in response to pathogen attack. All of these suggest that MES9 likely plays a role in SA metabolism and SAR responses in vivo [PMID 18643994].
   enzyme: methyl salicylate methylesterase, encoded by AT2G23560; inhibited by salicylate; evidence: PMID 18467465. Note: This enzyme has methylesterase activity against methyl indole-3-acetate (MeIAA) and methyl salicylate (MeSA) in vitro but its biological activity in vivo has not been determined [PMID 18467465]. Transcript levels for this gene are up-regulated following pathogen attack [PMID 18467465].
   enzyme: methyl salicylate methylesterase, encoded by AT2G23620; evidence: PMID 18467465, 18643994. Note: This enzyme has methylesterase activity against methyl indole-3-acetate (MeIAA), methyl salicylate (MeSA), and methyl jasmonate (MeJA) in vitro [PMID 18467465]. MES1 has a much higher activity with MeSA than MeIAA or MeJA in vitro. In addition, it can complement the systemic acquired resistance (SAR)-deficient phenotype of tobacco plants with reduced SABP2 expression. And, its transcript levels are up-regulated in response to pathogen attack. All of these suggest that MES1 likely plays a role in SA metabolism and SAR responses in vivo [PMID 18643994].

Genes (9): MES4, MES6, ACL, MES19, MES9, MES7, MES1, MEE69, MES8

This is the pathway methylsalicylate degradation

Identifier: PWY18C3-24
Pathway class: Metabolic Clusters; Phenylpropanoid Derivative Degradation
Linked pathways: methylsalicylate -> methylsalicylate biosynthesis
References: PMID 2088175, 11459065, 7858199, 17746925, 12297650, 18631626, 17108957, 17834449, 17916738, 15337097, 12837250, 27303403, 12223676, 14673096, 15668381, 20621100, 20687805

Summary:
The conversion of methylsalicylate to salicylate is part of the systemic acquired resistance (SAR) in plants. Plant defense is based on the interaction between pathogen and host on the molecular level, often referred to as gene-for-gene interaction [PMID 2088175] which elicits a response such as ion flux changes, increased production of reactive oxygen species (ROS) or the release/production of salicylate, nitric oxide and increased expression of pathogen related (PR) genes [PMID 11459065]. The hydroxybenzoate salicylate has been recognized as a stress hormone that functions as a signal in the SAR pathway in plants [PMID 7858199]. It has been proposed to be involved in the activation of plant defensive actions at both the infection as well as distal, uninfected sites, hence acting systemically. Plants attacked by pathogens often accumulate high amounts of salicylate [PMID 17746925]. Salicylate can be metabolized in plants in various ways and may occur as a methylated [PMID 9489012] (see methylsalicylate biosynthesis) or glucose conjugated compound [PMID 12297650] (compare also with phenylpropanoid volatiles glycoconjugation (tomato)). The expression of pathogen related (PR) genes in tobacco when infected with the tobacco mosaic virus (TMV) is similar to PR gene expressions after treatment with exogenous salicylate [PMID 18631626]. At the same time levels of methylsalicylate rise up in response to pathogen invasion. Aside from pathogen infections systemic acquired resistance (SAR) has been reported to be induced by a number of chemicals such as the above mentioned salicylate but also the synthetic compound acibenzolar-S-methyl [PMID 8758979] and at least for local resistance 2,2,2,2'-tetra-fluoroacetophenone [PMID 20687805, 19131332]. The former is widely used in agriculture because of its low toxicological impact on plants compared to commercially used pesticides [PMID 8624439]. The plant immune system is fine-tuned to attacks of pathogens and may respond directly or indirectly in various ways, for instance in form of a hypersensitive response (HR) [PMID 17108957]. There are still many open questions regarding the SAR immune response in plants but a clearer picture of the process has been obtained over the last years (reviewed in [PMID 7858199]). Although salicylate has been reported to be involved in many developmental processes in plants including thermogenesis [PMID 17834449] and stresses of biotic or abiotic nature the main focus of research was upon its role in plant immune responses and respective signaling pathways. The mechanism through which salicylate operates in the SAR immune response appears to be via methylsalicylate, which functions as a mobile signal in the phloem [PMID 17916738] and is re-converted to salicylate at the target issues by the action of the methylsalicylate esterase. The released salicylate then initiates the SAR response and induces the expression of NPR genes [PMID 15337097]. The latter, particularly NPR1 might be induced via redox changes [PMID 12837250] and has also been shown to interact with other NPR genes [PMID 22785561, 22699612]. However, not all immune responses in plants are upregulated in the same way. Some defense related pathways are responsive to salicylate but independent of NPR1 [PMID 19820324, 21535470]. Consequently, salicylate may not act as an receptor in the traditional sense but through many targets in various developmental processes related to biochemistry, physiology and pathology in plants and animals ([PMID 14673096, 25584724] and summarized in [PMID 27303403]). The purified methylsalicylate esterase from Nicotiana tabacum (SABP2) [PMID 12223676] was studied with respect to local and systemic resistance against the tobacco mosaic virus (TMV) [PMID 14673096]. Biochemical and structural research of the protein revealed the high affinity towards salicylate which allows the regulation of the enzyme at distal, unaffected tissues. The catalytic triad characteristic for the α/β hydrolase superfamily (Ser-81, His-238, and Asp-210) was present in SABP2 with Ser-81 being determined as essential for esterase activity [PMID 15668381]. The SABP2 encoded protein was shown to also catalyze the conversion of acibenzolar-S-methyl to acibenzolar. Interestingly, SABP2 silenced plants treated with acibenzolar-S-methyl (ASM) were unable to induce the expression of pathogenesis related (PR) genes, especially PR-1 whereas the same plants treated with the esterase product, i.e. acibenzolar elicit a SAR response. This indicates that the SABP2 encoded methylsalicylate esterase does not act as receptor in the SAR immune response but rather as a biochemical mediator in the SAR signaling pathway [PMID 20621100]. In contrast to tobacco which has very low concentrations of salicylate in non-induced tissues, potato (Solanum tuberosum) contains naturally rather high amounts of salicylate. Nevertheless, the methylsalicyl esterase (MES1) characterized from potato exhibited not only comparable biochemical properties but also, via its catalyzed reaction to form salicylate from methylsalicylate, elicited corresponding immune responses in this plant. In general, silencing of MES1 in Solanum tuberosum resulted in a different SAR, increased the level of methylsalicylate at induced leaves under concurrent decreased levels of salicylate at distal, untreated tissues and diminished the expression of pathogen-related (PR) genes, e.g. PR-1 [PMID 20687805].
